Salicylaldehyde
KEGG compound C06202
Also called: o-Hydroxybenzaldehyde; 2-Hydroxybenzaldehyde

[Properties]
  Formula: C7H6O2
  Exact mass: 122.0368
  Mol weight: 122.12

[Reactions]
  Salicylaldehyde + NAD+ + H2O <=> Salicylate + NADH + H+ (R02941, EC 1.2.1.65, 1.2.1.-)
  Salicylaldehyde + Pyruvate <=> trans-o-Hydroxybenzylidenepyruvate + H2O (R05136, EC 4.1.2.45)

[Pathways]
  Naphthalene degradation (map00626)
  Biosynthesis of phenylpropanoids (map01061)
  Metabolic pathways (map01100)
  Microbial metabolism in diverse environments (map01120)
  Degradation of aromatic compounds (map01220)

[Modules]
  Naphthalene degradation, naphthalene => salicylate (M00534)

[Cross-references]
  CAS: 90-02-8
  PubChem: 8452
  ChEBI: 16008
  KNApSAcK: C00031273
  PDB-CCD: NK[PDBj]
  J-GLOBAL: J10.607K
